Mechanism diagram of SR1 alleviating bone lossIn the natural environment, air pollutants contain different AhR ligands
StemRegenin 1 attenuates the RANKL-induced osteoclastogenesis via inhibiting AhR-c-src-NF-κB/p-ERK MAPK-NFATc1 signaling pathway. Shengji Zhou, et al. iScience. 2024 May 17;27(5). PMC11039397, F7

Mechanism diagram of SR1 alleviating bone lossIn the natural environment, air pollutants contain different AhR ligands. When these ligands enter the cell, they bind specifically to the stable inactive AhR complex in the cytoplasm. AhR is released from the stable complex structure, and the activated AhR is transferred to the nucleus to promote the expression of the downstream osteoclast differentiation-associated gene NFATc1. At the same time, c-src is also released from the stable complex structure, and c-src is phosphorylated to form p-c-src, which promotes the expression of NFATc1 by activating the NF-κB and MAPKs pathways. This promotes the formation of osteoclasts, which ultimately leads to bone loss. Low concentrations of SR1 can prevent the dissociation of c-src in the AhR complex, resulting in a decrease in free c-src and p-c-src. The decrease in p-c-src expression can inhibit the activation of the NF-κB and MAPKs pathways, while high concentrations of SR1 can directly inhibit the transcription of NFATc1 by suppressing the expression of AhR, and ultimately alleviate bone loss

Text mining of the figure suggests these Homo sapiens genes: TRAF6, AIP, AHR, MKKS, AHRR, ARNT, NFATC1, CTSK, ACP5, DCSTAMP, ATP6V0D2
